Organism: Thermococcus kodakarensis (strain ATCC BAA-918 / JCM 12380 / KOD1) (Pyrococcus kodakaraensis (strain KOD1))

Member: Phosphomevalonate dehydratase small subunit, gene TK1248, UniProt Q5JGJ7, EC 4.2.1.182
  (R)-5-phosphomevalonate => (2E)-3-methyl-5-phosphooxypent-2-enoate + H2O [RHEA:78975]
  Function: Component of a hydro-lyase that catalyzes the dehydration of mevalonate 5-phosphate (MVA5P) to form trans-anhydromevalonate 5-phosphate (tAHMP). Involved in the archaeal mevalonate (MVA) pathway, which provides fundamental precursors for isoprenoid biosynthesis, such as isopentenyl diphosphate (IPP) and dimethylallyl diphosphate (DMAPP).
  Evidence for the pathway: by sequence model
Member: Phosphomevalonate dehydratase large subunit, gene TK1249, UniProt Q5JGJ6, EC 4.2.1.182
  (R)-5-phosphomevalonate => (2E)-3-methyl-5-phosphooxypent-2-enoate + H2O [RHEA:78975]
  Cofactors: [4Fe-4S] cluster
  Evidence for the pathway: by similarity

Sub-pathway: isopentenyl diphosphate from (R)-mevalonate
Step 1 of 3: Mevalonate kinase, gene mvk (TK1474), UniProt Q5JJC6, EC 2.7.1.36
  (R)-mevalonate + ATP = (R)-5-phosphomevalonate + ADP + H(+) [RHEA:17065]
  Cofactors: Mg(2+)
  Location: Cytoplasm
  Evidence for the pathway: by sequence model

Pathway: isopentenyl diphosphate biosynthesis via mevalonate pathway (isoprenoid biosynthesis) in Thermococcus kodakarensis (strain ATCC BAA-918 / JCM 12380 / KOD1) (Pyrococcus kodakaraensis (strain KOD1)).
